Operon: htpG
Organism: Escherichia coli K-12 MG1655
Source: RegulonDB 14.5
Location: 495120-496994, forward strand
Promoter sequences: the transcription start is the capital letter

Genes in order:
1. htpG (b0473): chaperone protein HtpG

Transcription units:
- htpG, from promoter htpGp3 (sigma54), start -303 from htpG, sequence tcggtccggatgatatcgggcttgatcgtctggaacagcgtctggcagaggaaaaaatcaCtgaagtgatcctcgccacca. Weak evidence, PMID 3299380, 32385082.
- htpG, from promoter htpGp1 (sigma32), start -45 from htpG, sequence acgagagcaggatcacctgctctcgcttgaaattattctcccttgtccccatctctcccaCatcctgtttttaaccttaaa; repressed by AscG; ends at a mapped terminator. Weak evidence, PMID 3299380, 32385082.
- htpG, from promoter htpGp2 (sigma32), start -36 from htpG, sequence ggatcacctgctctcgcttgaaattattctcccttgtccccatctctcccacatcctgttTttaaccttaaaatggcatta; ends at a mapped terminator. Weak evidence, PMID 3299380, 32385082.
